Drug: Cefamandole sodium (JAN)
KEGG drug D02191
Also called: Kefdole (TN)

[Properties]
- Formula: C18H17N6O5S2. Na
- Exact mass: 484.0600
- Mol weight: 484.49

[Efficacy]
- Antibacterial, Cell wall biosynthesis inhibitor

[Targets]
- penicillin binding protein

[Pathways of the targets]
- Peptidoglycan biosynthesis (ko00550)

[Class]
- Antibacterial
- DG01710  beta-Lactam antibiotic
- DG01714  Cephalosporin skeleton group
- DG01488  Cephem
- DG01775  Second-generation cephalosporin

[Classification]
- Anatomical Therapeutic Chemical (ATC) classification > J ANTIINFECTIVES FOR SYSTEMIC USE > J01 ANTIBACTERIALS FOR SYSTEMIC USE > J01D OTHER BETA-LACTAM ANTIBACTERIALS > J01DC Second-generation cephalosporins > J01DC03 Cefamandole
- Drug groups > Antibacterial > DG01710  beta-Lactam antibiotic > DG01714  Cephalosporin skeleton group > DG01488  Cephem > DG00559  Cefamandole
- Drug groups > Antibacterial > DG01775  Second-generation cephalosporin > DG00559  Cefamandole
- Antimicrobials > Antibacterials > Cell wall biosynthesis inhibitor, beta-lactam > Second-generation cephalosporin

[Comment]
- Same as: C13968
- ATC code: J01DC03
- Chemical structure group: DG00559

[Cross-references]
- CAS: 30034-03-8
- PubChem: 7849251
- ChEBI: 34614
- LigandBox: D02191
- J-GLOBAL: J26.445H
